RHEA:48928: N-acetyl-alpha-neuraminosyl-(2->3)-beta-D-galactosyl-(1<->1')-ceramide + CMP-N-acetyl-beta-neuraminate = N-acetyl-alpha-neuraminosyl-(2->8)-N-acetyl-alpha-neuraminosyl-(2->3)-beta-D-galactosyl-(1<->1')-ceramide + CMP + H(+)

Left side:
- N-acetyl-alpha-neuraminosyl-(2->3)-beta-D-galactosyl-(1<->1')-ceramide [N-acetyl-α-neuraminosyl-(2→3)-β-D-galactosyl-(1↔1')-ceramide(1−)]: CHEBI:82643; formula C21H33N2O16R2, charge -1; SMILES *C(=O)N[C@@H](CO[C@@H]1O[C@H](CO)[C@H](O)[C@H](O[C@]2(C(=O)[O-])C[C@H](O)[C@@H](NC(C)=O)[C@H]([C@H](O)[C@H](O)CO)O2)[C@H]1O)[C@@H](*)O
- CMP-N-acetyl-beta-neuraminate [CMP-N-acetyl-β-neuraminate(2−)]: CHEBI:57812; formula C20H29N4O16P, charge -2; SMILES CC(=O)N[C@H]1[C@H]([C@H](O)[C@H](O)CO)O[C@](OP(=O)([O-])OC[C@H]2O[C@@H](n3ccc(N)nc3=O)[C@H](O)[C@@H]2O)(C(=O)[O-])C[C@@H]1O
Right side:
- N-acetyl-alpha-neuraminosyl-(2->8)-N-acetyl-alpha-neuraminosyl-(2->3)-beta-D-galactosyl-(1<->1')-ceramide [α-Neu5Ac-(2→8)-α-Neu5Ac-(2→3)-β-D-Gal-(1↔1')-ceramide(2−)]: CHEBI:90859; formula C32H49N3O24R2, charge -2; SMILES [1*][C@@H](O)[C@H](CO[C@@H]1O[C@H](CO)[C@H](O)[C@H](O[C@]2(C(=O)[O-])C[C@H](O)[C@@H](NC(C)=O)[C@H]([C@H](O)[C@@H](CO)O[C@]3(C(=O)[O-])C[C@H](O)[C@@H](NC(C)=O)[C@H]([C@H](O)[C@H](O)CO)O3)O2)[C@H]1O)NC([2*])=O
- CMP [cytidine 5'-monophosphate(2−)]: CHEBI:60377; formula C9H12N3O8P, charge -2; SMILES Nc1ccn([C@@H]2O[C@H](COP(=O)([O-])[O-])[C@@H](O)[C@H]2O)c(=O)n1
- H(+) [hydron]: CHEBI:15378; formula H, charge 1; SMILES [H+]
Reaction SMILES (left to right): *C(=O)N[C@@H](CO[C@@H]1O[C@H](CO)[C@H](O)[C@H](O[C@]2(C(=O)[O-])C[C@H](O)[C@@H](NC(C)=O)[C@]([H])([C@H](O)[C@H](O)CO)O2)[C@H]1O)[C@@H](*)O.[H][C@@]1([C@H](O)[C@H](O)CO)O[C@](OP(=O)([O-])OC[C@H]2O[C@@H](N3C=CC(N)=NC3=O)[C@H](O)[C@@H]2O)(C(=O)[O-])C[C@H](O)[C@H]1NC(C)=O>>[1*][C@@H](O)[C@H](CO[C@@H]1O[C@H](CO)[C@H](O)[C@H](O[C@]2(C(=O)[O-])C[C@H](O)[C@@H](NC(C)=O)[C@]([H])([C@H](O)[C@@H](CO)O[C@]3(C(=O)[O-])C[C@H](O)[C@@H](NC(C)=O)[C@]([H])([C@H](O)[C@H](O)CO)O3)O2)[C@H]1O)NC([2*])=O.NC1=NC(=O)N([C@@H]2O[C@H](COP(=O)([O-])[O-])[C@@H](O)[C@H]2O)C=C1.[H+]
Status: approved, chemically balanced.
Gene Ontology function: GO:0003828 alpha-N-acetylneuraminate alpha-2,8-sialyltransferase activity
Specific form of: a ganglioside GM4 (d18:1(4E)) + CMP-N-acetyl-beta-neuraminate = an N-acetyl-alpha-neuraminosyl-(2->8)-N-acetyl-alpha-neuraminosyl-(2->3)-beta-D-galactosyl-(1<->1')-N-acylsphing-4-enine + CMP + H(+) (RHEA:48924)

Enzymes curated in Swiss-Prot (3 proteins, 3 organisms):
- Mus musculus (Mouse): St8sia6, Alpha-2,8-sialyltransferase 8F (Q8K4T1; experimental; PMID:11980897)
- Homo sapiens (Human): ST8SIA6, Alpha-2,8-sialyltransferase 8F (P61647; by similarity)
- Pan troglodytes (Chimpanzee): ST8SIA6, Alpha-2,8-sialyltransferase 8F (P61648; by similarity)

Literature: PMID:11980897, PMID:9199191
